# The DUF2085 Domain-containing Protein (DUF2085) Family (TC 9.B.347)

Transporter Classification Database family. Class 9: Incompletely Characterized Transport Systems; subclass 9.B: Putative transport proteins. 15 transport systems.

9.B.347.1.1  Uncharacterized protein of 185 aas and 4 TMSs with a DUF2085 domain.
  Example: UP of Candidatus Thorarchaeota archaeon SMTZ-45
  Protein: KXH73236 - KXH73236.1 hypothetical protein AM326_00375 - Candidatus Thorarchaeota archaeon SMTZ-45 - 4 TMS

9.B.347.1.2  Uncharacterized protein of 144 aas and 4 TMSs in a 2 + 2 TMS arrangement.
  Example: UP of Halopiger xanaduensis
  Protein: WP_013879675.1 - DUF2085 domain-containing protein - Halopiger xanaduensis - 4 TMS

9.B.347.1.3  Uncharacterized protein of 174 aas and 5 TMSs.
  Example: UP of Candidatus Marinimicrobia bacterium
  Protein: PIZ63900.1 - hypothetical protein COY19_09625 - Candidatus Marinimicrobia bacterium CG_4_10_14_0_2_um_filter_48_9 - 5 TMS

9.B.347.1.4  DUF2085 domain-containing protein of 149 aas and 4 TMSs.
  Example: DUF2085 domain protein of Halobonus sp.
  Protein: WP_179269186.1 - DUF2085 domain-containing protein - Halobonum sp. NJ-3-1 - 4 TMS

9.B.347.2.1  Uncharacterized protein of 187 aas and 4 TMSs in a 1 + 3 TMS arrangement.
  Example: UP of Thermoplasmata archaeon
  Protein: PNX47329.1 - hypothetical protein BV459_04695 - Thermoplasmata archaeon M11B2D - 4 TMS

9.B.347.2.2  DUF2085 domain-containing protein of 109 aas and 2 TMSs
  Example: DUF2085 protein of Bacillus cereus
  Protein: WP_098763658.1 - DUF2085 domain-containing protein - Bacillus cereus - 2 TMS

9.B.347.2.3  Uncharacterized protein of 153 aas and 4 TMSs in a 1 + 3 TMS arrangement.
  Example: UP of Candidatus Melainabacteria bacterium GWF2_32_7 (subsurface metagenome)
  Protein: OGI05068.1 - Length:

9.B.347.2.4  Uncharacteerized protein of 168 aas and 4 TMSs in a 1 + 3 TMS arrangement.
  Example: UP of Candidatus Altiarchaeales archaeon
  Protein: ODS40911.1 - hypothetical protein BEH94_08495 - Candidatus Altiarchaeales archaeon WOR_SM1_SCG - 3 TMS

9.B.347.3.1  Uncharacterized protein of 330 aas and 4 TMSs. The protein has a 100 aa hydrophilic N-terminal domain followed by the transmembrane domain in a 1 + 3 TMS arrangement.
  Example: UP of Chloroflexi bacterium
  Protein: RLD04515.1 - hypothetical protein DRI56_11165 - Chloroflexi bacterium - 4 TMS

9.B.347.4.1  Uncharacterized protein of 212 aas and 4 or 5 TMSs in a (1 +) 2 + 2 TMS arrangement.
  Example: UP of Candidatus Poseidoniales archaeon
  Protein: RJU96012.1 - hypothetical protein DWC10_07175 - Candidatus Poseidoniales archaeon - 4 TMS

9.B.347.5.1  Uncharacterized protein of 180 aas and 4 TMSs.
  Example: UP of Candidatus Prometheoarchaeum syntrophicum
  Protein: WP_147663877 - WP_147663877.1 hypothetical protein - Candidatus Prometheoarchaeum syntrophicum - 4 TMS

9.B.347.5.2  Uncharacterized protein of 242 aas and 4 TMS, all closely together in the middle of the proteins.
  Example: UP of Oscillatoria acuminata PCC 6304
  Protein: AFY83822.1 - hypothetical protein Oscil6304_4296 - Oscillatoria acuminata PCC 6304 - 3 TMS

9.B.347.5.3  Uncharacterized protein of 174 aas and 4 TMSs.
  Example: UP of Haloarchaeobius iranensis
  Protein: WP_089732036.1 - hypothetical protein - Haloarchaeobius iranensis - 4 TMS

9.B.347.5.5  Uncharacterized DUF2085 domain-containing protein of 196 aas and 4 TMSs.
  Example: UP of Asgard group archaeon
  Protein: NPD88547.1 - hypothetical protein HGN29_07475 - Asgard group archaeon - 4 TMS

9.B.347.5.6  Uncharacterized protein of 159 aas and 3 or 4 TMSs
  Example: UP of Methanomassiliicoccales archaeon (bioreactor metagenome)
  Protein: OPX59810.1 - hypothetical protein A4E29_01207 - Methanomassiliicoccales archaeon PtaB.Bin134 - 3 TMS